Cd6 (MGI:MGI:103566)
GO-CAM causal activity model. Organism: Mus musculus.

Annotated activities:
- Cd6 has protein binding; input Alcam [physical interaction: PMID 9209500]